Pathway figure: Effect of nitrogen availability on expression of genes involved in carbon catabolism
Paper: Transcriptome Analysis of Pseudomonas putida in Response to Nitrogen Availability  . Ana B. Hervás, et al. J Bacteriol. 2008 Jan;190(1):416-420. PMC2223721, F3

Caption: Effect of nitrogen availability on expression of genes involved in carbon catabolism. Glycolysis, the pentose phosphate and Entner-Doudoroff pathways, and the glycerol uptake pathway are represented. Enzymes encoded by genes that are NtrC repressed are enclosed in boxes. Abbreviations: Zwf-1, glucose-6-phosphate 1-dehydrogenase; Gap-1, glyceraldehyde-3-phosphate 1-dehydrogenase; GlpD, glycerol-3-phosphate dehydrogenase; GlpF, glycerol uptake facilitator protein; G6P, glucose-6-phosphate; F6P, fructose-6-phosphate; FDP, fructose diphosphate; 6PGA, 6-phosphogluconate; KDPG, 2-keto-3-deoxy-6-phosphogluconate; GAP, glyceraldehyde-3-phosphate; PPP-ED, pentose phosphate and Entner-Doudoroff pathways; DHAP, dihydroxyacetone phosphate; G3P, glyceraldehyde-3-phosphate; CoA, coenzyme A; TCA, tricarboxylic acids.
